Apigenin
organism not stated, Comparative Toxicogenomics Database, MeSH D047310

Apigenin results in decreased activity of protein:
- FYN, LYN, SRC, SYK (PMID 19814731)
- AKR1C3, CYP19A1, HSD17B1 (PMID 16023337)

Apigenin results in decreased expression of:
- CD40LG (PMID 16343431)
- HIF1A (PMID 23743303)

Apigenin results in increased susceptibility to protein:
- TNF (PMID 12842827)

Interactions in context:
- Apigenin inhibits the reaction [Tetrachlorodibenzodioxin results in increased activity of AHR protein] (PMID 14646185)
- Apigenin inhibits the reaction [gamma-Aminobutyric Acid results in increased activity of [GABRA1 protein binds to GABRB2 protein binds to GABRG2 protein]] (PMID 15231642)
- Apigenin inhibits the reaction [IL1B protein results in increased expression of MMP13 mRNA] (PMID 21679050)
- Apigenin inhibits the reaction [IL1B protein results in increased expression of MMP9 mRNA] (PMID 21679050)
- Apigenin inhibits the reaction [TNF protein results in increased activity of RELA protein] (PMID 12842827)
- Apigenin inhibits the reaction [[TNF protein results in increased activity of RELA protein] which results in increased expression of SOD2 mRNA] (PMID 12842827)
- Apigenin inhibits the reaction [XDH protein alternative form results in increased chemical synthesis of Uric Acid] (PMID 19231354)
- Apigenin inhibits the reaction [XDH protein alternative form results in increased reduction of bis(2,9-dimethyl-1,10-phenanthroline)copper(II)] (PMID 19231354)

Effects on cell and tissue processes:
- Apigenin inhibits the reaction [[Copper co-treated with APP protein alternative form] results in increased cell death], in Neurons (PMID 23178511)
